Dazl (MGI:MGI:1342328)
Organism: Mus musculus
Type: Gene Ontology causal activity model

Annotated activities:
- Dazl has mRNA 3'-UTR binding [PMID 11804965]
- Dazl acts causally upstream of or within oocyte maturation (results in maturation of secondary oocyte) [PMID 21460039]
- Dazl acts causally upstream of or within positive regulation of meiotic nuclear division [PMID 14611631]
- Dazl acts causally upstream of or within germ cell development [PMID 14611631]
- Dazl acts causally upstream of or within female meiosis II (occurs in secondary oocyte) [PMID 21460039]
- Dazl acts causally upstream of or within germ cell development (occurs in germ cell of testis; results in development of male germ cell) [PMID 16310179]
- Dazl has protein binding; input Spag6l [PMID 31146259]
Other statements:
- Dazl (located in cytoplasm) [PMID 9288969]
- Dazl (located in ribosome) [PMID 11604102]